tenStim3electr_v1.ode (SBML model, repository matthiaskoenig/sbmlutils)

XPP model
This model was converted from XPP ode format to SBML using sbmlutils-0.1.5a6.
#this is the stimulation protocol with three electrodes attached to 5th, 6th and 7th STN units #with a local (w1=0.3,w2=0) or non-local (w1=0.3,w2=0.1) spread of stimulation signals. #Used to generate figures 5 and 7 in PLoS One paper.
#stimulation parameters par w1=0.3,w2=0,Kn=60,gsyn=1.4,iapp=8,fr=0.01,t0=1000,Cn=0.04
# stn parameters p vl=-60.,vna=55.,vk=-80.,thetam=30,sm=15 p gl=2.25,gna=50.,gk=40.,tn=1.,th=0.05 p gahp=9.,gca=.5,vca=140.,k1=15.,eps=5e-05 p kca=22.5,thetas=39.,ss=2.,xp=1.,i=0.,ssca=8. p thetah=-39.,sh=3.1,thetan=-32.,sn=-8. p taun0=1.,taun1=100.,thn=80.,sigman=26. p tauh0=1.,tauh1=500,thh=57.,sigmah=3.,phi=5. p thetat=-63.,kt=-7.8,gt=.5,phir=2. p thetar=-67.,kr=2.,taur0=7.1,taur1=17.5,thr=-68,sigmar=2.2 p alpha=5,beta=1.,ab=-30.,vsyn=-100. p rth=.25,rsig=-.07,i1=0.,rho1=.5,a1=.9
# gp parameters p gnag=120.,gkg=30.,gahpg=30.,gtg=.5,gcag=.1,glg=.1 p vnag=55.,vkg=-80.,vcag=120.,vlg=-55. p thetasg=-57.,ksg=2.,thetas1g=-35.,ks1g=2. p thetarg=-70.,krg=-2.,taurg=30. p thetamg=-37.,sigmamg=10. p thetang=-50.,sigmang=14. p taun0g=.05,taun1g=.27,thng=-40.,sng=-12. p thetahg=-58.,sigmahg=-12. p tauh0g=.05,tauh1g=.27,thhg=-40.,shg=-12. p k1g=30.,kcag=3.,epsg=0.0055 p phig=1.,deltang=.3,deltahg=.1 p gsyngg=.0,vsyngg=-80. p gsyng=0.4,vsyng=0,alphag=2.,betag=.14,abg=-20 p ka=.33
# stn functions sinf(v)=1./(1.+exp(-(v+thetas)/ss)) sinfca(v)=1./(1.+exp(-(v+thetas)/ssca)) minf(v)=1./(1.+exp(-(v+thetam)/sm)) hinf(v)=1./(1.+exp((v-thetah)/sh)) ninf(v)=1./(1.+exp((v-thetan)/sn)) taun(v)=taun0+taun1/(1+exp((v+thn)/sigman)) tauh(v)=tauh0+tauh1/(1+exp((v+thh)/sigmah)) rinf(v)=1/(1+exp((v-thetar)/kr)) taur(v)=taur0+taur1/(1+exp((v+thr)/sigmar)) tinf(v)=1/(1+exp((v-thetat)/kt)) rnew(r)=1/(1+exp((r-rth)/rsig))-1/(1+exp(-rth/rsig))
# gp functions sinfg(vg)=1/(1+exp(-(vg-thetasg)/ksg)) sinf1g(vg)=1/(1+exp(-(vg-thetas1g)/ks1g)) rinfg(vg)=1/(1+exp(-(vg-thetarg)/krg)) minfg(vg)=1./(1.+exp(-(vg-thetamg)/sigmamg)) ninfg(vg)=1./(1.+exp(-(vg-thetang)/sigmang)) taung(vg)=taun0g+taun1g/(1+exp(-(vg-thng)/sng)) hinfg(vg)=1./(1.+exp(-(vg-thetahg)/sigmahg)) tauhg(vg)=tauh0g+tauh1g/(1+exp(-(vg-thhg)/shg)) hv(v)=1./(1.+exp(-v/.001))
# stn currents il(v)=gl*(v-vl) ina(v,h)=gna*(minf(v))^3*h*(v-vna) ik(v,n)=gk*n^4*(v-vk) iahp(v,ca)=gahp*(v-vk)*ca/(ca+k1) ica(v)=gca*((sinfca(v))^2)*(v-vca) it(v,r)=gt*(tinf(v)**3)*(rnew(r)^2)*(v-vca)
################################################################### circular structure ###################################################################
isyn1=gsyn*(sg10+sg1+sg2)*(v1-vsyn) isyn[2..9]=gsyn*(sg[j-1]+sg[j]+sg[j+1])*(v[j]-vsyn) isyn10=gsyn*(sg9+sg10+sg1)*(v10-vsyn)
###################################################################
# gp currents itg(vg,rg)=gtg*(sinfg(vg)^3)*rg*(vg-vcag) inag(vg,hg)=gnag*(minfg(vg)^3)*hg*(vg-vnag) ikg(vg,ng)=gkg*(ng^4)*(vg-vkg) iahpg(vg,cag)=gahpg*(vg-vkg)*cag/(cag+k1g) icag(vg)=gcag*((sinf1g(vg))^2)*(vg-vcag) ilg(vg)=glg*(vg-vlg)
########################################### isyng[1..10]=gsyng*s[j]*(vg[j]-vsyng)
###########################################
#stimulation current
C1=Cn*Heav(t-t0) tau=0.5/fr tau0=0.5/fr
Istim1=0. Istim2=0. Istim3=w2*Istim5 Istim4=w1*Istim5+w2*Istim6 Istim5=2.*Kn*(1./(1.+exp(-(C1*(delay(x1,tau0+tau)-delay(x1,tau0)))/14.))-0.5)+w1*Istim6+w2*Istim7 Istim6=2.*Kn*(1./(1.+exp(-(C1*(delay(x2,tau0+tau)-delay(x2,tau0)))/14.))-0.5)+w1*(Istim5+Istim7) Istim7=2.*Kn*(1./(1.+exp(-(C1*(delay(x3,tau0+tau)-delay(x3,tau0)))/14.))-0.5)+w1*Istim6+w2*Istim5 Istim8=w1*Istim7+w2*Istim6 istim9=w2*Istim7 Istim10=0.
aux Stim5=Istim5 aux Stim6=Istim6 aux Stim7=Istim7
# LFP of the neuronal population,assumes recording with electrode at 5th STN neuron Lfp5=0.1*(-isyn5+Istim5-w1*(isyn4+isyn6)-w2*(isyn3+isyn7)) Lfp6=0.1*(-isyn6+Istim6-w1*(isyn5+isyn7)-w2*(isyn4+isyn8)) Lfp7=0.1*(-isyn7+Istim7-w1*(isyn6+isyn8)-w2*(isyn5+isyn9))
aux Muf5=Lfp5 aux Muf6=Lfp6 aux Muf7=Lfp7
# stn initial conditions i V1=-71.2,V2=-66.2,V3=-55.8,V4=-64.6,V5=-61.2,V6=-69.0,V7=-71.4,V8=-69.3,V9=-68.6,V10=-72.0 i H1=0.18,H2=0.35,H3=0.26,H4=0.28,H5=0.19,H6=0.31,H7=0.15,H8=0.23,H9=0.22,H10=0.34 i N1=0.33,N2=0.02,N3=0.1,N4=0.05,N5=0.26,N6=0.05,N7=0.44,N8=0.11,N9=0.11,N10=0.03 i R1=0.51,R2=0.57,R3=0.3,R4=0.63,R5=0.48,R6=0.54,R7=0.42,R8=0.62,R9=0.5,R10=0.61 i CA1=0.53,CA2=0.52,CA3=0.51,CA4=0.51,CA5=0.51,CA6=0.51,CA7=0.5,CA8=0.50,CA9=0.45,CA10=0.45 i S1=0.015,S2=0.,S3=0.,S4=0.,S5=0.003,S6=0.,S7=0.22,S8=0.,S9=0.,S10=0.
# gp initial conditions i VG1=-66.42,VG2=-59.05,VG3=32.92,VG4=-59.91,VG5=-62.2,VG6=-59.7,VG7=-77.47,VG8=-61.83,VG9=-42.9,VG10=-74.73 i NG1=0.24,NG2=0.34,NG3=0.46,NG4=0.33,NG5=0.28,NG6=0.33,NG7=0.62,NG8=0.29,NG9=0.38,NG10=0.34 i HG1=0.55,HG2=0.52,HG3=0.51,HG4=0.55,HG5=0.58,HG6=0.52,HG7=0.29,HG8=0.59,HG9=0.54,HG10=0.42 i RG1=0.22,RG2=0.1,RG3=0.16,RG4=0.12,RG5=0.19,RG6=0.12,RG7=0.15,RG8=0.18,RG9=0.16,RG10=0.13 i CAG1=0.43,CAG2=0.28,CAG3=0.35,CAG4=0.31,CAG5=0.39,CAG6=0.31,CAG7=0.40,CAG8=0.39,CAG9=0.34,CAG10=0.33 i SG1=0.48,SG2=0.02,SG3=0.33,SG4=0.04,SG5=0.37,SG6=0.04,SG7=0.67,SG8=0.13,SG9=0.29,SG10=0.54
#delay initial conditions i x1=0.,x2=0.,x3=0.
p Istn=10.,Igpe=0.
aux Mf5=0.001*delay(x1,tau0) aux Mf6=0.001*delay(x2,tau0) aux Mf7=0.001*delay(x3,tau0)
om=2.*pi*fr
# harmonic oscillators' equations
x1'=y1 y1'=-1.*om*y1-(om^2)*x1+Lfp5
x2'=y2 y2'=-1.*om*y2-(om^2)*x2+Lfp6
x3'=y3 y3'=-1.*om*y3-(om^2)*x3+Lfp7
# stn equations v[1..10]'=-(il(v[j])+ina(v[j],h[j])+ik(v[j],n[j])+iahp(v[j],ca[j])+ica(v[j])+it(v[j],r[j]))-isyn[j]+Istn+Istim[j] r[1..10]'=phir*(rinf(v[j])-r[j])/taur(v[j]) h[1..10]'=phi*( hinf(v[j])-h[j] )/tauh(v[j]) n[1..10]'=phi*( ninf(v[j])-n[j] )/taun(v[j]) ca[1..10]'=phi*eps*(-ica(v[j])-it(v[j],r[j]) - kca*ca[j]) s[1..10]'=alpha*(1-s[j])*sinf(v[j]+ab)-beta*s[j]
# gp equations vg[1..10]'= -(itg(vg[j],rg[j])+inag(vg[j],hg[j])+ikg(vg[j],ng[j])+iahpg(vg[j],cag[j])+icag(vg[j])+ilg(vg[j]))+iapp-isyng[j]+Igpe ng[1..10]'= deltang*(ninfg(vg[j])-ng[j])/taung(vg[j]) hg[1..10]'= deltahg*(hinfg(vg[j])-hg[j])/tauhg(vg[j]) rg[1..10]'= phig*(rinfg(vg[j])-rg[j])/taurg cag[1..10]'=epsg*(-icag(vg[j])-itg(vg[j],rg[j]) - kcag*cag[j]) sg[1..10]'=alphag*(1-sg[j])*sinfg(vg[j]+abg)-betag*sg[j]
@ dt=.05,total=6999,meth=qualrk,xp=t,yp=v1,xlo=0,xhi=7000,ylo=-80,yhi=20.,bound=500001,maxstor=500001,delay=100.
done
This file has been produced by sbmlutils.
Copyright © 2017 Matthias Koenig
Redistribution and use of any part of this model, with or without modification, are permitted provided that the following conditions are met:
Redistributions of this SBML file must retain the above copyright notice, this list of conditions and the following disclaimer.
Redistributions in a different form must reproduce the above copyright notice, this list of conditions and the following disclaimer in the documentation and/or other materials provided with the distribution.


Rules and equations
- d(x1)/dt = y1
- d(y1)/dt = (-1) * om * y1 - om^2 * x1 + lfp5
- d(x2)/dt = y2
- d(y2)/dt = (-1) * om * y2 - om^2 * x2 + lfp6
- d(x3)/dt = y3
- d(y3)/dt = (-1) * om * y3 - om^2 * x3 + lfp7
- isyn1 = gsyn * (sg10 + sg1 + sg2) * (v1 - vsyn)
- isyn10 = gsyn * (sg9 + sg10 + sg1) * (v10 - vsyn)
- c1 = cn * heav(t - t0)
- tau = 0.5 / fr
- tau0 = 0.5 / fr
- istim1 = 0
- istim2 = 0
- istim3 = w2 * istim5
- istim4 = w1 * istim5 + w2 * istim6
- istim5 = 2 * kn * (1 / (1 + exp((-c1 * (delay(x1, tau0 + tau) - delay(x1, tau0))) / 14)) - 0.5) + w1 * istim6 + w2 * istim7
- istim6 = 2 * kn * (1 / (1 + exp((-c1 * (delay(x2, tau0 + tau) - delay(x2, tau0))) / 14)) - 0.5) + w1 * (istim5 + istim7)
- istim7 = 2 * kn * (1 / (1 + exp((-c1 * (delay(x3, tau0 + tau) - delay(x3, tau0))) / 14)) - 0.5) + w1 * istim6 + w2 * istim5
- istim8 = w1 * istim7 + w2 * istim6
- istim9 = w2 * istim7
- istim10 = 0
- stim5 = istim5
- stim6 = istim6
- stim7 = istim7
- lfp5 = 0.1 * (-isyn5 + istim5 - w1 * (isyn4 + isyn6) - w2 * (isyn3 + isyn7))
- lfp6 = 0.1 * (-isyn6 + istim6 - w1 * (isyn5 + isyn7) - w2 * (isyn4 + isyn8))
- lfp7 = 0.1 * (-isyn7 + istim7 - w1 * (isyn6 + isyn8) - w2 * (isyn5 + isyn9))
- muf5 = lfp5
- muf6 = lfp6
- muf7 = lfp7
- mf5 = 0.001 * delay(x1, tau0)
- mf6 = 0.001 * delay(x2, tau0)
- mf7 = 0.001 * delay(x3, tau0)
- om = 2 * pi * fr
- t = time

Functions
- max(x, y) = {x if x > y; otherwise y}
- min(x, y) = {x if x < y; otherwise y}
- heav(x) = {0 if x < 0; 0.5 if x = 0; 1 if x > 0; otherwise 0}
- mod(x, y) = {x - y * ceiling(x / y) if x < 0 xor y < 0; otherwise x - y * floor(x / y)}
- sinf(v, ss, thetas) = 1 / (1 + exp((-(v + thetas)) / ss))
- sinfca(v, ssca, thetas) = 1 / (1 + exp((-(v + thetas)) / ssca))
- minf(v, sm, thetam) = 1 / (1 + exp((-(v + thetam)) / sm))
- hinf(v, sh, thetah) = 1 / (1 + exp((v - thetah) / sh))
- ninf(v, sn, thetan) = 1 / (1 + exp((v - thetan) / sn))
- taun(v, sigman, taun0, taun1, thn) = taun0 + taun1 / (1 + exp((v + thn) / sigman))
- tauh(v, sigmah, tauh0, tauh1, thh) = tauh0 + tauh1 / (1 + exp((v + thh) / sigmah))
- rinf(v, kr, thetar) = 1 / (1 + exp((v - thetar) / kr))
- taur(v, sigmar, taur0, taur1, thr) = taur0 + taur1 / (1 + exp((v + thr) / sigmar))
- tinf(v, kt, thetat) = 1 / (1 + exp((v - thetat) / kt))
- rnew(r, rsig, rth) = 1 / (1 + exp((r - rth) / rsig)) - 1 / (1 + exp((-rth) / rsig))
- sinfg(vg, ksg, thetasg) = 1 / (1 + exp((-(vg - thetasg)) / ksg))
- sinf1g(vg, ks1g, thetas1g) = 1 / (1 + exp((-(vg - thetas1g)) / ks1g))
- rinfg(vg, krg, thetarg) = 1 / (1 + exp((-(vg - thetarg)) / krg))
- minfg(vg, sigmamg, thetamg) = 1 / (1 + exp((-(vg - thetamg)) / sigmamg))
- ninfg(vg, sigmang, thetang) = 1 / (1 + exp((-(vg - thetang)) / sigmang))
- taung(vg, sng, taun0g, taun1g, thng) = taun0g + taun1g / (1 + exp((-(vg - thng)) / sng))
- hinfg(vg, sigmahg, thetahg) = 1 / (1 + exp((-(vg - thetahg)) / sigmahg))
- tauhg(vg, shg, tauh0g, tauh1g, thhg) = tauh0g + tauh1g / (1 + exp((-(vg - thhg)) / shg))
- hv(v) = 1 / (1 + exp((-v) / 0.001))
- il(v, gl, vl) = gl * (v - vl)
- ina(v, h, gna, sm, thetam, vna) = gna * minf(v, thetam, sm)^3 * h * (v - vna)
- ik(v, n, gk, vk) = gk * n^4 * (v - vk)
- iahp(v, ca, gahp, k1, vk) = gahp * (v - vk) * ca / (ca + k1)
- ica(v, gca, ssca, thetas, vca) = gca * sinfca(v, ssca, thetas)^2 * (v - vca)
- it(v, r, gt, kt, rsig, rth, thetat, vca) = gt * tinf(v, thetat, kt)^3 * rnew(r, rth, rsig)^2 * (v - vca)
- itg(vg, rg, gtg, ksg, thetasg, vcag) = gtg * sinfg(vg, ksg, thetasg)^3 * rg * (vg - vcag)
- inag(vg, hg, gnag, sigmamg, thetamg, vnag) = gnag * minfg(vg, thetamg, sigmamg)^3 * hg * (vg - vnag)
- ikg(vg, ng, gkg, vkg) = gkg * ng^4 * (vg - vkg)
- iahpg(vg, cag, gahpg, k1g, vkg) = gahpg * (vg - vkg) * cag / (cag + k1g)
- icag(vg, gcag, ks1g, thetas1g, vcag) = gcag * sinf1g(vg, thetas1g, ks1g)^2 * (vg - vcag)
- ilg(vg, glg, vlg) = glg * (vg - vlg)

Parameters
w1 = 0.3; w2 = 0; kn = 60; gsyn = 1.4; iapp = 8; fr = 0.01; t0 = 1000; cn = 0.04; vl = -60; vna = 55; vk = -80; thetam = 30
sm = 15; gl = 2.25; gna = 50; gk = 40; tn = 1; th = 0.05; gahp = 9; gca = 0.5; vca = 140; k1 = 15; eps = 5e-05; kca = 22.5
thetas = 39; ss = 2; xp = 1; i = 0; ssca = 8; thetah = -39; sh = 3.1; thetan = -32; sn = -8; taun0 = 1; taun1 = 100; thn = 80
sigman = 26; tauh0 = 1; tauh1 = 500; thh = 57; sigmah = 3; phi = 5; thetat = -63; kt = -7.8; gt = 0.5; phir = 2; thetar = -67; kr = 2
taur0 = 7.1; taur1 = 17.5; thr = -68; sigmar = 2.2; alpha = 5; beta = 1; ab = -30; vsyn = -100; rth = 0.25; rsig = -0.07; i1 = 0; rho1 = 0.5
a1 = 0.9; gnag = 120; gkg = 30; gahpg = 30; gtg = 0.5; gcag = 0.1; glg = 0.1; vnag = 55; vkg = -80; vcag = 120; vlg = -55; thetasg = -57
ksg = 2; thetas1g = -35; ks1g = 2; thetarg = -70; krg = -2; taurg = 30; thetamg = -37; sigmamg = 10; thetang = -50; sigmang = 14; taun0g = 0.05; taun1g = 0.27
thng = -40; sng = -12; thetahg = -58; sigmahg = -12; tauh0g = 0.05; tauh1g = 0.27; thhg = -40; shg = -12; k1g = 30; kcag = 3; epsg = 0.0055; phig = 1
deltang = 0.3; deltahg = 0.1; gsyngg = 0; vsyngg = -80; gsyng = 0.4; vsyng = 0; alphag = 2; betag = 0.14; abg = -20; ka = 0.33; v1 = -71.2; v2 = -66.2
v3 = -55.8; v4 = -64.6; v5 = -61.2; v6 = -69; v7 = -71.4; v8 = -69.3; v9 = -68.6; v10 = -72; h1 = 0.18; h2 = 0.35; h3 = 0.26; h4 = 0.28
h5 = 0.19; h6 = 0.31; h7 = 0.15; h8 = 0.23; h9 = 0.22; h10 = 0.34; n1 = 0.33; n2 = 0.02; n3 = 0.1; n4 = 0.05; n5 = 0.26; n6 = 0.05
n7 = 0.44; n8 = 0.11; n9 = 0.11; n10 = 0.03; r1 = 0.51; r2 = 0.57; r3 = 0.3; r4 = 0.63; r5 = 0.48; r6 = 0.54; r7 = 0.42; r8 = 0.62
r9 = 0.5; r10 = 0.61; ca1 = 0.53; ca2 = 0.52; ca3 = 0.51; ca4 = 0.51; ca5 = 0.51; ca6 = 0.51; ca7 = 0.5; ca8 = 0.5; ca9 = 0.45; ca10 = 0.45
s1 = 0.015; s2 = 0; s3 = 0; s4 = 0; s5 = 0.003; s6 = 0; s7 = 0.22; s8 = 0; s9 = 0; s10 = 0; vg1 = -66.42; vg2 = -59.05
vg3 = 32.92; vg4 = -59.91; vg5 = -62.2; vg6 = -59.7; vg7 = -77.47; vg8 = -61.83; vg9 = -42.9; vg10 = -74.73; ng1 = 0.24; ng2 = 0.34; ng3 = 0.46; ng4 = 0.33
ng5 = 0.28; ng6 = 0.33; ng7 = 0.62; ng8 = 0.29; ng9 = 0.38; ng10 = 0.34; hg1 = 0.55; hg2 = 0.52; hg3 = 0.51; hg4 = 0.55; hg5 = 0.58; hg6 = 0.52
hg7 = 0.29; hg8 = 0.59; hg9 = 0.54; hg10 = 0.42; rg1 = 0.22; rg2 = 0.1; rg3 = 0.16; rg4 = 0.12; rg5 = 0.19; rg6 = 0.12; rg7 = 0.15; rg8 = 0.18
rg9 = 0.16; rg10 = 0.13; cag1 = 0.43; cag2 = 0.28; cag3 = 0.35; cag4 = 0.31; cag5 = 0.39; cag6 = 0.31; cag7 = 0.4; cag8 = 0.39; cag9 = 0.34; cag10 = 0.33
sg1 = 0.48; sg2 = 0.02; sg3 = 0.33; sg4 = 0.04; sg5 = 0.37; sg6 = 0.04; sg7 = 0.67; sg8 = 0.13; sg9 = 0.29; sg10 = 0.54; x1 = 0; x2 = 0
x3 = 0; istn = 10; igpe = 0; y1 = 0; y2 = 0; y3 = 0